Automatic matches of the figure's words to Homo sapiens gene names (unchecked): EGFR, PTEN, MT-CO2, MDM2, MTOR, MYC, CDK2

Caption: Pathogenesis of HCC and targets for chemopreventive agents. Receptor tyrosine kinase pathways induce MAPK and PI3K–Akt kinase signalling pathways in >50% of HCCs. Activation of the PI3K–Akt kinase signalling pathway results in disruption of the mTOR pathway, which is seen in 40–50% of cases of HCC, leading to inactivation of tumour suppressors such as PTEN, and promoting carcinogenesis. Statins prevent post-translational prenylation of signalling Ras/ Raf proteins, inhibit the activation of the proteasome pathway, limiting the degradation of the cyclin-dependent kinase inhibitors p21 and p27, and block Myc phosphorylation and activation, suppressing tumour initiation and growth. Metformin activates AMPK, which inhibits the mTOR pathway. Thiazolidinediones also exert anticancer effects through inhibition of the ubiquitin-proteasome system and extracellular signal-regulated kinase pathway. Antiplatelet agents, such as aspirin, decrease T-cell-mediated inflammation through inhibition of cyclo-oxygenase-2, decreasing severity of fibrosis and progression to HCC. Insulin and sulphonylureas might promote hepatocarcinogenesis by increasing IGFR1 activity, resulting in abnormal stimulation of multiple cellular signalling cascades, enhancing growth-factor-dependent cell proliferation and affecting cell metabolism. Cirrhotic-stage HCV and HBV infection leaves the liver prone to the development of activating mutations in oncogenes and inactivating genetic and epigenetic suppression of tumour suppressor genes. Abbreviations: AMPK, adenosine monophosphate-activated protein kinase; HCC, hepatocellular carcinoma; IGFR1, insulin-like growth factor receptor 1; IR, insulin receptor; MAPK, Ras mitogen-activated protein kinase; mTOR, mammalian target of rapamycin; PI3K, phosphatidylinositol 3-kinase; PPAR-γ, peroxisome proliferator activated receptor γ.
Paper: Chemopreventive strategies in hepatocellular carcinoma. Siddharth Singh, et al. Nat Rev Gastroenterol Hepatol. ;11(1):45-54. PMC4334449, Figure 1
Pathway figure: Pathogenesis of HCC and targets for chemopreventive agents
